CYBB: pathway-derived functional interactions
Reactome functional interaction network. Organism: Homo sapiens.

- CYBB is acted on by [expression control] CEBPA, SPI1.
- CYBB is functionally linked, without direction, to [same complex, same reaction, shared input] NCF1, NCF2, RAC2, S100A8, S100A9.
- CYBB is functionally linked, without direction, to [same complex, same reaction] CYBA, NCF4.
- CYBB is functionally linked, without direction, to [same complex, shared input] RAC1, RAC3.
- CYBB is functionally linked, without direction, to [same complex] NOX4.